Fasn: innate immunity interactions
Curated in InnateDB. Organism: Mus musculus.

- Eed physically associates with Fasn (physical association). coimmunoprecipitation, stem cell, embryo, PMID 24457600